ADP/ATP translocase 3 (gene SLC25A6, UniProt P12236, HMDBP03918); also called ADP,ATP carrier protein 3, ADP,ATP carrier protein, isoform T2, ANT 2, ANT 3, Adenine nucleotide translocator 3, Solute carrier family 25 member 6

Organism: Homo sapiens
Type: enzyme
Location: Mitochondrion inner membrane; Multi-pass membrane protein
General function: Involved in transporter activity
Specific function: Catalyzes the exchange of ADP and ATP across the mitochondrial inner membrane. May participate in the formation of the permeability transition pore complex (PTPC) responsible for the release of mitochondrial products that triggers apoptosis
Domains: Mito_carr (PF00153)

Associated metabolites
Clodronate (PMID 11961144)

Gene Ontology
Component: cell part; mitochondrial inner membrane; organelle inner membrane; organelle membrane; membrane
Function: transporter activity; binding
Process: transmembrane transport; transport; establishment of localization

References
PMID 15489334, PMID 19608861, PMID 18691976, PMID 18083107, PMID 15033708, PMID 16201016, PMID 2541251, PMID 2829183, PMID 16120388